1-isohexadecanoyl-sn-glycerol 3-phosphate (cpd15676) in ModelSEED biochemistry

formula C19H38O7P, charge -1, mass 409.0

Formed in:
- Glycerol-3-phosphate + fa6coa <=> CoA + 1-isohexadecanoyl-sn-glycerol 3-phosphate (rxn10210, EC 2.3.1.15)
Consumed in:
- fa6coa + 1-isohexadecanoyl-sn-glycerol 3-phosphate <=> CoA + H+ + 1,2-diisohexadecanoyl-sn-glycerol 3-phosphate (rxn10219, EC 2.3.1.51)